Reaction: 2 H+ + O2 + 2 Ferrocytochrome b5 + 5alpha-Cholest-7-en-3beta-ol <-> 2 H2O + 2 Ferricytochrome b5 + Cholesta-5,7-dien-3beta-ol (SABIO-RK)
MetaNetX Reaction: MNXR172306

Arabidopsis thaliana: Delta(7)-sterol 5-desaturase (EC 1.14.19.20).
  5alpha-Cholest-7-en-3beta-ol + O2 + Ferrocytochrome b5 + H+ => Ferricytochrome b5 + Cholesta-5,7-dien-3beta-ol + H2O; rate law Michaelis-Menten; recombinant; 30 °C; Vmax 7.222e-10 ± 5.556e-11 mol s^-1 g^-1, Vmax/Km(5alpha-Cholest-7-en-3beta-ol) 292 l g^-1 s^-1, concentration(Ferrocytochrome b5) 1e-07 to 2e-07 mol g^-1, concentration(NADH) 0.0005 M, Km(5alpha-Cholest-7-en-3beta-ol) 3.2e-05 ± 1e-05 M, concentration(5alpha-Cholest-7-en-3beta-ol) 2e-05 to 0.00018 M
Arabidopsis thaliana: Delta(7)-sterol 5-desaturase (EC 1.14.19.20), STE1 (Q39208). Source: Role of highly conserved residues in the reaction catalyzed by recombinant Delta7-sterol-C5(6)-desaturase studied by site-directed mutagenesis (PMID 10651635).
  5alpha-Cholest-7-en-3beta-ol + Ferrocytochrome b5 + O2 + H+ => Ferricytochrome b5 + Cholesta-5,7-dien-3beta-ol + H2O; cofactor NADH
  values for wildtype, 30.0 °C: Km(5alpha-Cholest-7-en-3beta-ol) 3.2e-05 M
  values for mutant P175A, 30.0 °C: Km(5alpha-Cholest-7-en-3beta-ol) 7e-05 M
  values for mutant P175V, 30.0 °C: Km(5alpha-Cholest-7-en-3beta-ol) 8.6e-05 M
  values for mutant T114I, 30.0 °C: Km(5alpha-Cholest-7-en-3beta-ol) 0.00024 M
  values for mutant T114S, 30.0 °C: Km(5alpha-Cholest-7-en-3beta-ol) 0.000244 M
  values for mutant K115L, 30.0 °C: Km(5alpha-Cholest-7-en-3beta-ol) 9e-05 M
Saccharomyces cerevisiae: Delta(7)-sterol 5-desaturase (EC 1.14.19.20).
  O2 + 5alpha-Cholest-7-en-3beta-ol + H+ + Ferrocytochrome b5 => Cholesta-5,7-dien-3beta-ol + H2O + Ferricytochrome b5; rate law Michaelis-Menten; 30 °C; Vmax 4.167e-10 ± 5.556e-11 mol s^-1 g^-1, concentration(Ferrocytochrome b5) 1e-07 to 2e-07 mol g^-1, concentration(NADH) 0.0005 M, Vmax/Km(5alpha-Cholest-7-en-3beta-ol) 146 l g^-1 s^-1, concentration(5alpha-Cholest-7-en-3beta-ol) 2e-05 to 0.00018 M, Km(5alpha-Cholest-7-en-3beta-ol) 3.7e-05 ± 6e-06 M